inka1a (ZFIN:ZDB-GENE-060512-186)
Organism: Danio rerio
Type: Gene Ontology causal activity model

Annotated activities:
- inka1a acts causally upstream of or within cartilage condensation [mutant phenotype: PMID 17314132]
- inka1a acts causally upstream of or within cartilage development [mutant phenotype: PMID 17314132]